Organism: Sulfurisphaera tokodaii (strain DSM 16993 / JCM 10545 / NBRC 100140 / 7) (Sulfolobus tokodaii)

Sub-pathway: heme O from protoheme
Step 1 of 1: Protoheme IX farnesyltransferase, gene ctaB (STK_15180), UniProt Q970T4, EC 2.5.1.141
  heme b + (2E,6E)-farnesyl diphosphate + H2O = Fe(II)-heme o + diphosphate [RHEA:28070]
  Location: Cell membrane; Multi-pass membrane protein
  Function: Converts heme B (protoheme IX) to heme O by substitution of the vinyl group on carbon 2 of heme B porphyrin ring with a hydroxyethyl farnesyl side group.
  Evidence for the pathway: by sequence model

Pathway: heme O biosynthesis (porphyrin-containing compound metabolism) in Sulfurisphaera tokodaii (strain DSM 16993 / JCM 10545 / NBRC 100140 / 7) (Sulfolobus tokodaii).
